Complex: TP63-TP73, transcription regulatory complex
Organism: Homo sapiens
Complex Portal accession: CPX-24049
Also called: TP73L-TP73 complex; P73L-TP73 complex; P73H-TP73 complex; TP63-TP73, tumour suppresor complex; P63-P73 complex; KET-TP73 complex
Assembly: Heterotetramer

Sequence specific DNA binding transcriptional regulator complex. Contributes to maintaining tissue integrity, cell differentiation, and genomic stability. Acts as a tumour‑suppressing regulator, controlling transcription of genes linked to DNA repair, survival, differentiation and stem/progenitor cell maintenance. This complex or its isoforms may engage in skin/epidermal repair. Under certain contexts it can activate some TP53‑target genes including CDKN1A (P38936), BAX (Q07812) and BBC3 (Q9BXH1).

Properties: The complex adopts a tetrameric, D2-symmetric assembly organised as a dimer of dimers. Each monomer contributes a short beta-strand and two alpha-helices (H1 and H2) that mediate oligomerisation. The H1 helices form a central four-helix bundle creating a hydrophobic core, while the H2 helices stabilize dimer–dimer contacts through polar and hydrophobic interactions. This configuration permits hetero-tetramers with varying stoichiometries (2:2, 3:1, 1:3), with the 2:2 complex being the most stable and predominant.

Gene Ontology: transcription regulator complex (GO:0005667); DNA-binding transcription factor activity (GO:0003700); positive regulation of apoptotic signaling pathway (GO:2001235)

Components:
- TP73 (Tumor protein p73, UniProt O15350), 2 copies
- TP63 (Tumor protein 63, UniProt Q9H3D4), 2 copies

PDB structures: 2NB1, 8P9D, 8P9C, 8P9E
hu.MAP: huMAP3_05193.1
Evidence: physical interaction evidence used in manual assertion (ECO:0000353); intact:EBI-34584396
References: PMID 37828008, PMID 19815500, PMID 27716744, PMID 24983500